lipid-linked oligosaccharides
Mus musculus, Comparative Toxicogenomics Database, MeSH C023023

Lipid-linked oligosaccharides results in increased expression of protein:
- Il6 (PMID 22133556)
